MNXR185563: ascorbate phosphorylation III

Reaction: diphosphate (MNXM11) + L-ascorbate (MNXM727871) = phosphate (MNXM9)
Not balanced or not checked.

The same reaction in each source database:
- ModelSEED rxn44142 (ascorbate phosphorylation III): PPi + L-Ascorbate = Phosphate + H+
